Caption: Depiction of DNA methylation process. DNMT transfers the methyl group to 5′ position of cytosine in the DNA sequence. SAM acts as a methyl donor in this process and it is converted to SAH. SAHH converts SAH to homocysteine by the removal of adenosine moiety. Thereafter, homocysteine either undergoes the transsulfuration pathway to form GSH or remethylated through methionine synthase enzyme and form methionine. Subsequently, methionine adenosyl transferase adds adenosine to the methionine and finally forms SAM.
Paper: Epigenetic Modifications, Alcoholic Brain and Potential Drug Targets. Ashok Jangra, et al. Ann Neurosci. 2016 Oct;23(4):246-260. PMC5075742, F1
Pathway figure: Depiction of DNA methylation process
